One subsystem of iECH74115_1262, a genome-scale metabolic model of Escherichia coli O157:H7 str. EC4115: 9 reactions and 14 genes.

reaction | equation | compartment | EC | gene rule | PMID
Cyanate aminohydrolase | Cyanate + 3 H+ + Bicarbonate → 2 CO2 + Ammonium | cytosol | 4.2.1.104 | cynS | -
NADH:flavorubredoxin oxidoreductase | H+ + NADH + 2 Nitric oxide → H2O + Nitrous oxide + NAD+ | cytosol | 1.7.1.14 | norV and norW | -
Nitrate reductase (Ubiquinol-8) | Nitrate [periplasm] + Ubiquinol-8 [cytosol] → H2O [periplasm] + Nitrite [periplasm] + Ubiquinone-8 [cytosol] | several | - | (napB and napA) and napC and ECH74115_3342 and napH | -
Nitrite Reductase (Ubiquinole-8, periplasm) | 2 H+ [periplasm] + Nitrite [periplasm] + 3 Ubiquinol-8 [cytosol] → 2 H2O [periplasm] + Ammonium [periplasm] + 3 Ubiquinone-8 [cytosol] | several | - | nrfA and nrfB and nrfC and nrfD | -
Nitrite Reductase (Menaquinole-8, periplasm) | 2 H+ [periplasm] + 3 Menaquinol 8 [cytosol] + Nitrite [periplasm] → 2 H2O [periplasm] + 3 Menaquinone 8 [cytosol] + Ammonium [periplasm] | several | - | nrfA and nrfB and nrfC and nrfD | -
Nitrate reductase (Menaquinol-8) (periplasm) | Menaquinol 8 [cytosol] + Nitrate [periplasm] → H2O [periplasm] + Menaquinone 8 [cytosol] + Nitrite [periplasm] | several | 1.7.99.4 | (napB and napA) and napC | -
Nitric oxide dioxygenase | NADH + 2 Nitric oxide + 2 O2 → H+ + NAD+ + 2 Nitrate | cytosol | 1.14.12.17 | hmp | -
Nitric oxide dioxygenase | NADPH + 2 Nitric oxide + 2 O2 → H+ + NADP+ + 2 Nitrate | cytosol | 1.14.12.17 | hmp | -
Ureidoglycolate hydrolase | H2O + 2 H+ + (-)-Ureidoglycolate → CO2 + Glyoxylate + 2 Ammonium | cytosol | 3.5.3.19, 3.5.1.116 | allA | -

Genes: cynS, norV, norW, napB, napA, napC, ECH74115_3342, napH, hmp, nrfA, nrfB, nrfC, nrfD, allA

Subsystem: Nitrogen Metabolism